Complex: bZIP transcription factor complex, ATF2-BATF
Organism: Homo sapiens
Complex Portal accession: CPX-6413
Also called: BATF-ATF2 transcription factor complex
Assembly: Heterodimer

Transcription factor complex which binds to a specific DNA consensus sequence to regulate transcription. The DNA recognition sequence depends on the composition of the bZIP dimer with the complex either binding to the preferred region of one of the partners or to a novel bZIP cognate site.

Properties: Dimerization is mediated by the basic leucine-zipper (bZIP) 60-80 amino acid domain, consisting of a highly conserved DNA binding basic region and a more diversified leucine zipper dimerization region. The latter domain adopts an alpha helical structure where leucine, or leucine-like, side chains line up on the same side of the helix and interact with the alpha helix of the leucine zipper of the other family member to enable dimer formation. DNA binding specificity appears to be linked to low-affinity binding sites which guide transcription factors to their cognate target sites.

Gene Ontology: regulation of transcription by RNA polymerase II (GO:0006357); nucleus (GO:0005634); RNA polymerase II transcription regulatory region sequence-specific DNA binding (GO:0000977); DNA-binding transcription factor activity, RNA polymerase II-specific (GO:0000981); RNA polymerase II transcription regulator complex (GO:0090575)

Components:
ATF2 (Cyclic AMP-dependent transcription factor ATF-2, UniProt P15336), 1 copy
BATF (Basic leucine zipper transcriptional factor ATF-like, UniProt Q16520), 1 copy

Evidence: physical interaction evidence used in manual assertion (ECO:0000353); intact:EBI-26589136
References: PMID 31799611, PMID 28186491, PMID 23661758